8-amino-3,8-dideoxy-D-manno-octulosonate:2-oxoglutarate aminotransferase
KEGG reaction R11395

Equation:
8-Amino-3,8-dideoxy-D-manno-octulosonate + 2-Oxoglutarate <=> 8-Dehydro-3-deoxy-D-manno-octulosonate + L-Glutamate

Compounds:
  L-Glutamate (C00025, C5H9NO4)
  2-Oxoglutarate (C00026, C5H6O5)
  8-Dehydro-3-deoxy-D-manno-octulosonate (C21332, C8H12O8)
  8-Amino-3,8-dideoxy-D-manno-octulosonate (C21333, C8H15NO7)

Substrate-product pairs:
  8-Dehydro-3-deoxy-D-manno-octulosonate / 8-Amino-3,8-dideoxy-D-manno-octulosonate (RC00160)

Enzymes:
  8-amino-3,8-dideoxy-alpha-D-manno-octulosonate transaminase (EC 2.6.1.109)

Orthologs:
  8-amino-3,8-dideoxy-alpha-D-manno-octulosonate transaminase (kdnA, K19715)

Cross-references:
  RHEA: 46895
